N-hydroxy-2-aminofluorene
Mesocricetus auratus, Comparative Toxicogenomics Database, MeSH C001368

Interactions in context:
- NAT1 protein results in increased acetylation of N-hydroxy-2-aminofluorene (PMID 12618593, 8425184)
- NAT2 protein results in increased acetylation of N-hydroxy-2-aminofluorene (PMID 12618593, 8425184)
